# Acalabrutinib (JAN/USAN/INN)
KEGG drug D10893
Also called: Calquence (TN)

Properties
- Formula: C26H23N7O2
- Exact mass: 465.1913
- Mol weight: 465.51

Efficacy
- Antineoplastic, Bruton's tyrosine kinase inhibitor

Diseases
- Mantle cell lymphoma
- Chronic lymphocytic leukemia

Targets
- BTK

Pathways of the targets
- Platelet activation (hsa04611)
- B cell receptor signaling pathway (hsa04662)

Metabolism
- Enzyme: CYP3A

Class
- Antineoplastic
- DG01918  Tyrosine kinase inhibitor
- DG02022  BTK inhibitor
- Metabolizing enzyme substrate
- DG01633  CYP3A/CYP3A4 substrate

Classification
- Anatomical Therapeutic Chemical (ATC) classification > L ANTINEOPLASTIC AND IMMUNOMODULATING AGENTS > L01 ANTINEOPLASTIC AGENTS > L01E PROTEIN KINASE INHIBITORS > L01EL Bruton's tyrosine kinase (BTK) inhibitors > L01EL02 Acalabrutinib
- USP drug classification > Antineoplastics > Molecular Target Inhibitors > Bruton Tyrosine Kinase Inhibitors > Acalabrutinib
- Therapeutic category of drugs in Japan > 4  Agents affecting cellular function > 42  Antineoplastics > 429  Miscellaneous > 4291  Other Antitumors
- Drug groups > Antineoplastic > DG01918  Tyrosine kinase inhibitor > DG02022  BTK inhibitor > DG03089  Acalabrutinib
- Drug groups > Metabolizing enzyme substrate > DG01633  CYP3A/CYP3A4 substrate > DG03089  Acalabrutinib
- Drug classes > Antineoplastic > DG02022  BTK inhibitor
- Target-based classification of drugs > Protein kinases > Non-receptor tyrosine kinases > TEC family > BTK
- New drug approvals in the USA [br08319.html] > New molecular entities and new therapeutic biological products
- New drug approvals in Europe [br08329.html] > European public assessment reports (EPAR) authorised medicine
- New drug approvals in Japan [br08318.html] > Drugs with new active ingredients
- New drug approvals in the USA, Europe and Japan [br08328.html] > Approval dates by FDA, EMA and PMDA
- Drug metabolizing enzymes and transporters [br08309.html] > Drug metabolizing enzymes

Comment
- Therapeutic category: 4291
- ATC code: L01EL02
- Chemical structure group: DG03089
- Product (DG03089): D10893<JP> D12704<JP/US>

Cross-references
- CAS: 1420477-60-6
- PubChem: 336445211
